SUPT5H (SPT5 homolog, DSIF elongation factor subunit)
Homo sapiens, PhosphoSitePlus regulatory sites

Protein type: RNA-binding; Transcription, coactivator/corepressor
UniProt: O00267

Modified sites with a known effect (13):
- S666 phosphorylation: VGGFAPMsPRISSPM | process: transcription, induced | PMID 34534457
- R681 dimethylation: HPSAGGQrGGFGSPG | process: transcription, inhibited | note: inhibition of in vitro transcription assays and HIV-1 gene expression | PMID 12718890
- R696 dimethylation: GGSGGMSrGRGRRDN | process: transcription, inhibited | note: inhibition of in vitro transcription assays and HIV-1 gene expression | PMID 12718890
- R698 dimethylation: SGGMSRGrGRRDNEL | process: transcription, inhibited | note: inhibition of in vitro transcription assays and HIV-1 gene expression | PMID 12718890
- T768 phosphorylation: MTSTYGRtPMYGSQT | process: transcription, altered | note: required for c-fos induction and activation in vivo | PMID 16427012
- S773 phosphorylation: GRTPMYGsQTPMYGS | process: transcription, induced | PMID 10757782
- T775 phosphorylation: TPMYGSQtPMYGSGS | process: transcription, induced; transcription, altered | note: required for c-fos induction and activation in vivo | PMID 10757782; 16427012
- S782 phosphorylation: TPMYGSGsRTPMYGS | process: transcription, induced | PMID 10757782
- T784 phosphorylation: MYGSGSRtPMYGSQT | process: transcription, induced; transcription, altered | note: required for c-fos induction and activation in vivo | PMID 10757782; 16427012
- T791 phosphorylation: TPMYGSQtPLQDGSR | process: transcription, altered | note: required for c-fos induction and activation in vivo | PMID 16427012
- T799 phosphorylation: PLQDGSRtPHYGSQT | process: transcription, altered | note: required for c-fos induction and activation in vivo | PMID 16427012
- T806 phosphorylation: TPHYGSQtPLHDGSR | process: transcription, altered | note: required for c-fos induction and activation in vivo | PMID 16427012
- T814 phosphorylation: PLHDGSRtPAQSGAW | process: transcription, altered | note: required for c-fos induction and activation in vivo | PMID 16427012
